Antiviral immune response by African swine fever virus (ASFV)
Regulation of antiviral immune response by African swine fever virus (ASFV). Xiaojie Zheng, et al. Virol Sin. 2022 Apr;37(2):157-167. PMC9170969, F1

Inhibition of IFN production or functions by African swine fever virus (ASFV). ASFV proteins are shown in red ellipses. ASFV pMGF360-12L competitively binds nuclear transport protein KPNA2, KPNA3 and KPNA4 with NF-κB, thereby inhibiting NF-κB nuclear translocation and IFN-β production. pMGF360-15R (pA276R) suppresses IFN-β expression by targeting IRF3. pI329L competes with TLR3 for adaptor protein TRIF to inhibit IFN-I production. pDP96R affects cGAS/STING-mediated NF-κB signaling by blocking the activation of TBK1 and IKKβ. pE120R interacts with IRF3 and interferes with the recruitment of IRF3 to TBK1, which in turn suppresses IRF3 phosphorylation to decrease IFN-β production. pI215L interacts with E3 ubiquitin ligase RNF138 and promotes RNF138 to degrade RNF128, which results in reduced K63-linked polyubiquitination of TBK1 and IFNβ production. pMGF505-7R facilitates STING degradation by promoting the expression of ULK1 and blocks IRF3 nuclear translocation to negatively regulate cGAS-STING signaling pathway. In addition, pMGF505-7R also inhibits IFN-γ signaling pathway by suppressing JAK1 and JAK2.

Candidate Homo sapiens genes, from OCR of the figure and alias matching: MAVS, RNF138, RNF128, CGAS, IRF3, TLR4, TLR3, TYK2, IFNAR2, STAT2, IRF9, IFNG, JAK2, IFNGR2
